Organism: Homo sapiens
Category: Drug Action

## Compounds and other labels in the diagram
Isopropamide

Pathway: Isopropamide Drug Metabolism Action Pathway (PW145488)